Human-GEM: Phenylalanine metabolism
Organism: Homo sapiens
6 reactions and 3 genes.

reaction | equation | compartment | EC | gene rule | PMID
MAR01616: Phenylalanine Transaminase, Mitochondrial | AKG + phenylalanine <-> glutamate + phenylpyruvate | mitochondria | 2.6.1.58 | GOT2 or TAT | -
MAR09936: Formation of Phenyl-Lactate | NAD+ + Phenyllactate <-> H+ + NADH + phenylpyruvate | cytosol | 1.1.1.28 | - | -
MAR09971: Hydroxylation of 3- (3-Hydroxyphenyl)Propionate | H+ + NADPH + O2 + 3-(3-Hydroxy-Phenyl)Propionate -> H2O + NADP+ + 3-(3-Hydroxy-Phenyl)Propionate Hydroxy Derivative | cytosol | 3.1.1.4 | - | 11375750
MAR10443: Glucuronidation of 3- (3-Hydroxyphenyl)Propionate Hydroxy Derivative | UDP-glucuronate + 3-(3-Hydroxy-Phenyl)Propionate Hydroxy Derivative -> H+ + UDP + 3-(3-Hydroxy-Phenyl)Propionate Hydroxy Derivative Glucuronide | cytosol | - | - | 11375750
MAR11295: phenylacetate-CoA ligase, mitochondrial | ATP + CoA + phenylacetate -> AMP + phenylacetyl-CoA + PPi | mitochondria | - | - | -
MAR10459: Glycine-N-Acetyltransferase | glycine + phenylacetyl-CoA <-> CoA + H+ + phenylacetylglycine | mitochondria | 2.3.1.13 | GLYAT | 18854818, 21591676

Genes: GOT2, TAT, GLYAT